Organism: Mycobacterium avium (strain 104)

Member: Elongation factor P, gene efp (MAV_3411), UniProt A0QI55
  Location: Cytoplasm
  Function: Involved in peptide bond synthesis. Stimulates efficient translation and peptide-bond synthesis on native or reconstituted 70S ribosomes in vitro. Probably functions indirectly by altering the affinity of the ribosome for aminoacyl-tRNA, thus increasing their reactivity as acceptors for peptidyl transferase.
  Evidence for the pathway: by sequence model

Pathway: polypeptide chain elongation (protein biosynthesis) in Mycobacterium avium (strain 104).
